ABCD1
Organism: Homo sapiens

Complexes listed under this subunit:
ABCD1 x2 [PDB; PDB:7vwc, PDB:7rra, PDB:7x07, PDB:7xec, PDB:7x0z, PDB:7x0t, PDB:7x1w, PDB:7vx8]